Text mining of the figure suggests these Homo sapiens genes: IL4R, IL2, SMAD5, SMAD7, TGFB2, SMAD2, SMAD3, APC, MYC, AR, MTOR, SMAD4, VDR, BAX, CDH1, CASP7, CASP6, CASP3, 108348016

Caption: Holistic pathway using network reconstruction approach to represent Death-associated protein kinase 1 (DAPK1), Transforming Growth Factor Beta (TGFβ) signaling, Interleukin (IL) 2, 4 signaling and cytokine signaling for apoptosis and carcinogenesis pathway differentiation.
Paper: An integrative approach to develop computational pipeline for drug-target interaction network analysis. Ankush Bansal, et al. Sci Rep. 2018;8:10238. PMC6035197, Figure 2
Pathway figure: Signaling for apoptosis and carcinogenesis pathway differentiation
